Organism: Homo sapiens
Source: CollecTRI2
Regulator class: transcription cofactor
Content: signed links from curated resources and from text mining of abstracts (ExTRI2); counts in brackets are statements of an increase or a decrease

Activated targets (72):
- LIPE (lipase E, hormone sensitive type): ExTRI2; PMID 32161480
- PYGM (glycogen phosphorylase, muscle associated): ExTRI2; PMID 22428544
- PCK2 (phosphoenolpyruvate carboxykinase 2, mitochondrial): ExTRI2; PMID 16330542
- PRKAG3 (protein kinase AMP-activated non-catalytic subunit gamma 3): ExTRI2; PMID 22428544
- PPARG (peroxisome proliferator activated receptor gamma): ExTRI2 (2 up, 0 down); PMID 31371025, 29575726, 24929439, 35921899
- NR1H4 (nuclear receptor subfamily 1 group H member 4): ExTRI2; PMID 15471871
- VIM (vimentin): ExTRI2; PMID 31833203
- MYF5 (myogenic factor 5): ExTRI2 (5 up, 0 down); PMID 29681515, 22863532, 36103286
- GYS1 (glycogen synthase 1): ExTRI2 (2 up, 0 down); PMID 22428544
- SOX21 (SRY-box transcription factor 21): ExTRI2; PMID 27015307
- DHFR (dihydrofolate reductase): ExTRI2; PMID 16938873
- E2F1 (E2F transcription factor 1): ExTRI2 (2 up, 0 down); PMID 18172323
- NANOG (Nanog homeobox): ExTRI2 (3 up, 0 down); PMID 22977234, 17215844, 25392304, 19544422, 23301034
- IL17A (interleukin 17A): ExTRI2; PMID 29282318
- CYP24A1 (cytochrome P450 family 24 subfamily A member 1): ExTRI2 (2 up, 0 down); PMID 37408241, 18083936
- CRABP2 (cellular retinoic acid binding protein 2): ExTRI2; PMID 30153436
- TP53 (tumor protein p53): ExTRI2 (3 up, 0 down); PMID 32034480, 18581285, 29575726
- PRMT5 (protein arginine methyltransferase 5): ExTRI2; PMID 30257864
- AR (androgen receptor): ExTRI2 (2 up, 0 down); PMID 16705743, 15221992
- ABCA1 (ATP binding cassette subfamily A member 1): ExTRI2 (2 up, 0 down); PMID 14764426
- GADD45A (growth arrest and DNA damage inducible alpha): ExTRI2; PMID 21245169
- NFIB (nuclear factor I B): ExTRI2; PMID 36690626
- DNAH8 (dynein axonemal heavy chain 8): ExTRI2; PMID 14729568
- NEDD4L (NEDD4 like E3 ubiquitin protein ligase): ExTRI2; PMID 36396719
- PNPLA2 (patatin like domain 2, triacylglycerol lipase): ExTRI2; PMID 32161480
- SOX2 (SRY-box transcription factor 2): ExTRI2; PMID 22046437, 17215844, 19544422
- PKM (pyruvate kinase M1/2): ExTRI2 (2 up, 0 down); PMID 30131339, 37321526
- DDR2 (discoidin domain receptor tyrosine kinase 2): ExTRI2; PMID 31379950
- CEBPB (CCAAT enhancer binding protein beta): ExTRI2; PMID 31371025, 20111005, 35921899
- MEF2A (myocyte enhancer factor 2A): ExTRI2; PMID 11713257
- GSTP1 (glutathione S-transferase pi 1): ExTRI2; PMID 23912631
- CCNE1 (cyclin E1): ExTRI2; PMID 16938873
- TAS2R64P (taste 2 receptor member 64, pseudogene): ExTRI2; PMID 14966289
- ACACA (acetyl-CoA carboxylase alpha): ExTRI2; PMID 37377614
- HK2 (hexokinase 2): ExTRI2; PMID 16705743
- G6PC1 (glucose-6-phosphatase catalytic subunit 1): ExTRI2; PMID 16330542
- MYOG (myogenin): ExTRI2 (5 up, 0 down); PMID 20213728, 22193545, 36103286, 11713257
- PRMT1 (protein arginine methyltransferase 1): ExTRI2; PMID 24211191
- YY1 (YY1 transcription factor): ExTRI2; PMID 31217904
- FAAH (fatty acid amide hydrolase): ExTRI2; PMID 31256211
- ABCB11 (ATP binding cassette subfamily B member 11): ExTRI2 (5 up, 0 down); PMID 15471871, 16819395, 35557817
- KLK3 (kallikrein related peptidase 3): ExTRI2; PMID 16705743
- ESR1 (estrogen receptor 1): ExTRI2 (5 up, 0 down); PMID 23486015, 20360387, 23347430, 26505218, 11010967, 17640894
- CTNNBIP1 (catenin beta interacting protein 1): ExTRI2 (2 up, 0 down); PMID 34052308
- CITED2 (Cbp/p300 interacting transactivator with ED-rich tail 2): ExTRI2; PMID 18413343
- NR2F1 (nuclear receptor subfamily 2 group F member 1): ExTRI2; PMID 30153436
- GEM (GTP binding protein overexpressed in skeletal muscle): ExTRI2; PMID 17005681
- PRKAA1 (protein kinase AMP-activated catalytic subunit alpha 1): ExTRI2; PMID 36103286
- CCNE2 (cyclin E2): ExTRI2 (5 up, 0 down); PMID 32487779
- PARP1 (poly(ADP-ribose) polymerase 1): ExTRI2 (2 up, 0 down); PMID 33412112
- VEGFA (vascular endothelial growth factor A): ExTRI2 (2 up, 0 down); PMID 33822264
- KAT2B (lysine acetyltransferase 2B): ExTRI2; PMID 20213728
- PDK3 (pyruvate dehydrogenase kinase 3): ExTRI2; PMID 37649137
- CDK2 (cyclin dependent kinase 2): ExTRI2; PMID 25934150
- MMP9 (matrix metallopeptidase 9): ExTRI2 (2 up, 0 down); PMID 18790699
- TFEB (transcription factor EB): ExTRI2; PMID 27487449
- MDH1 (malate dehydrogenase 1): ExTRI2; PMID 27840030
- NOTCH2 (notch receptor 2): ExTRI2; PMID 34725461
- TRIM63 (tripartite motif containing 63): ExTRI2 (2 up, 0 down); PMID 30500392
- PLP1 (proteolipid protein 1): ExTRI2; PMID 35220691
- BCL2 (BCL2 apoptosis regulator): ExTRI2; PMID 28255246
- CTNNB1 (catenin beta 1): ExTRI2 (3 up, 1 down); PMID 21478268, 32034480, 38201567, 29575726
- FBXO32 (F-box protein 32): ExTRI2 (2 up, 0 down); PMID 30500392
- CDK4 (cyclin dependent kinase 4): ExTRI2; PMID 25934150
- KDR (kinase insert domain receptor): ExTRI2; PMID 35942094
- MGLL (monoglyceride lipase): ExTRI2; PMID 32161480
- CCND1 (cyclin D1): ExTRI2; PMID 19725955, 17166846
- FASN (fatty acid synthase): ExTRI2; PMID 37377614
- RBM5 (RNA binding motif protein 5): ExTRI2; PMID 38201567
- PGAM2 (phosphoglycerate mutase 2): ExTRI2 (2 up, 0 down); PMID 22428544
- SCD (stearoyl-CoA desaturase): ExTRI2; PMID 37377614
- MEF2C (myocyte enhancer factor 2C): ExTRI2 (2 up, 0 down); PMID 36103286, 11713257, 29575726

Repressed targets (20):
- PPARGC1A (PPARG coactivator 1 alpha): ExTRI2 (0 up, 2 down); PMID 38018843
- NFE2L2 (NFE2 like bZIP transcription factor 2): ExTRI2 (1 up, 1 down); PMID 16756760, 35383293
- CYP27B1 (cytochrome P450 family 27 subfamily B member 1): ExTRI2; PMID 37408241
- EP300 (EP300 lysine acetyltransferase): ExTRI2; PMID 12756295, 29659998
- CDKN1A (cyclin dependent kinase inhibitor 1A): ExTRI2 (2 up, 3 down); PMID 21245169, 21088113, 16508003, 25906418
- GPX4 (glutathione peroxidase 4): ExTRI2 (2 up, 1 down); PMID 38028203, 35383293
- BAX (BCL2 associated X, apoptosis regulator): ExTRI2 (1 up, 1 down); PMID 28255246, 21245169
- SIRT1 (sirtuin 1): ExTRI2 (1 up, 1 down); PMID 23837869, 25906418, 20631301
- CREB1 (cAMP responsive element binding protein 1): ExTRI2 (1 up, 1 down); PMID 11701890, 15375574
- MAD2L2 (mitotic arrest deficient 2 like 2): ExTRI2 (1 up, 1 down); PMID 32004442
- HBG1 (hemoglobin subunit gamma 1): ExTRI2 (0 up, 3 down); PMID 30257864
- CDH1 (cadherin 1): ExTRI2; PMID 31833203
- NEAT1 (nuclear paraspeckle assembly transcript 1): ExTRI2; PMID 25792598
- CD44 (CD44 molecule (IN blood group)): ExTRI2; PMID 17218272, 15944154
- CDX2 (caudal type homeobox 2): ExTRI2 (1 up, 1 down); PMID 20554762, 30425285
- NOTCH1 (notch receptor 1): ExTRI2 (0 up, 3 down); PMID 24726896
- GLB1 (galactosidase beta 1): ExTRI2; PMID 31461302
- GAPDH (glyceraldehyde-3-phosphate dehydrogenase): ExTRI2; PMID 30232003
- NR3C1 (nuclear receptor subfamily 3 group C member 1): ExTRI2 (1 up, 1 down); PMID 28455686, 15972952
- MIR223 (microRNA 223): ExTRI2; PMID 24332853

Targets with no sign in the literature, given a positive sign by the database's default rules (31):
- ICAM1 (intercellular adhesion molecule 1): ExTRI2; PMID 24692596
- JAK2 (Janus kinase 2): ExTRI2; PMID 23434684
- MED12 (mediator complex subunit 12): ExTRI2; PMID 30456381, 26601288
- KMT2D (lysine methyltransferase 2D): ExTRI2; PMID 30456381
- SF3B4 (splicing factor 3b subunit 4): ExTRI2; PMID 17218272
- PABPC1P1 (poly(A) binding protein cytoplasmic 1 pseudogene 1): ExTRI2; PMID 11850402
- SNRPC (small nuclear ribonucleoprotein polypeptide C): ExTRI2; PMID 17218272
- CDKN2A (cyclin dependent kinase inhibitor 2A): ExTRI2; PMID 23837869
- PRKACA (protein kinase cAMP-activated catalytic subunit alpha): ExTRI2; PMID 38201567
- TCERG1 (transcription elongation regulator 1): ExTRI2; PMID 17218272
- EREG (epiregulin): ExTRI2; PMID 21191649, 19351845
- ARPP21 (cAMP regulated phosphoprotein 21): ExTRI2; PMID 15096520
- SMARCC1 (SWI/SNF related BAF chromatin remodeling complex subunit C1): ExTRI2; PMID 24434208, 30037854
- YAP1 (Yes1 associated transcriptional regulator): ExTRI2; PMID 30625312
- NCOA3 (nuclear receptor coactivator 3): ExTRI2; PMID 17043108
- CNR1 (cannabinoid receptor 1): ExTRI2; PMID 24726896
- TFF1 (trefoil factor 1): ExTRI2; PMID 11751582
- GSK3B (glycogen synthase kinase 3 beta): ExTRI2; PMID 28924379
- FOS (Fos proto-oncogene, AP-1 transcription factor subunit): ExTRI2; PMID 23837869
- CSF3 (colony stimulating factor 3): ExTRI2; PMID 24692596
- CCNA2 (cyclin A2): ExTRI2; PMID 23837869
- EIF4E (eukaryotic translation initiation factor 4E): ExTRI2; PMID 34919946
- ACSL4 (acyl-CoA synthetase long chain family member 4): ExTRI2; PMID 35114894, 37946697
- POU5F1 (POU class 5 homeobox 1): ExTRI2; PMID 19544422
- PAX3 (paired box 3): ExTRI2; PMID 35736367
- FBL (fibrillarin rRNA 2'-O-methyltransferase): ExTRI2; PMID 12523648
- CCNB1 (cyclin B1): ExTRI2; PMID 23837869
- CEBPA (CCAAT enhancer binding protein alpha): ExTRI2; PMID 37365888
- ABCB1 (ATP binding cassette subfamily B member 1): ExTRI2; PMID 37997821
- PAX7 (paired box 7): ExTRI2; PMID 22863532
- IL1B (interleukin 1 beta): ExTRI2; PMID 20578796

Regulator: CARM1 (coactivator associated arginine methyltransferase 1)
